RNF19B: pathway-derived functional interactions
Reactome functional interaction network. Organism: Homo sapiens.

- RNF19B acts on [catalysis, same complex, shared input] UBE2A.
- RNF19B acts on and is acted on by [catalysis, same complex, shared input] RPS27A, UBA52, UBB, UBC.
- RNF19B acts on and is acted on by [catalysis, shared input] BTRC, CCNF, CUL1, DTX3L, FBXL12, FBXL13, FBXL14, FBXL15, FBXL16, FBXL18, FBXL19, FBXL20, FBXL21P, FBXL22, FBXL3, FBXL4, FBXL5, FBXL7, FBXL8, FBXO10, FBXO11, FBXO15, FBXO17, FBXO2, FBXO21, FBXO22, FBXO27, FBXO30, FBXO31, FBXO32, FBXO4, FBXO40, FBXO41, FBXO44, FBXO6, FBXO7, FBXO9, FBXW10, FBXW11, FBXW12, FBXW2, FBXW4, FBXW5, FBXW7, FBXW8, FBXW9, HECTD2, HERC5, HERC6, HUWE1, LMO7, LONRF1, MIB2, MYLIP, NEDD4L, RBBP6, RBCK1, RBX1, RLIM, RNF114, RNF115, RNF144B, RNF19A, RNF213, RNF217, SIAH1, SIAH2, SKP1, SKP2, SMURF2, SPSB1, TRIM21, TRIM36, TRIM69, TRIP12, UBR2, UNKL, WSB1, ZNRF1, ZNRF2.